EC 1.5.1.1, pyrroline-2-carboxylate reductase (SABIO-RK enzyme)
Other names: L-proline:NAD(P)+ 2-oxidoreductase; Delta1-pyrroline-2-carboxylate reductase
Class: Oxidoreductases > Acting on the CH-NH group of donors > With NAD(+) or NADP(+) as acceptor

Reactions measured:
- NAD+ + L-Proline <-> NADH + H+ + 1-Pyrroline-2-carboxylate
- L-Proline + NADP+ <-> H+ + NADPH + 1-Pyrroline-2-carboxylate
- NADP+ + L-Pipecolate <-> H+ + NADPH + delta1-Piperideine-2-carboxylate
- NAD+ + L-Pipecolate <-> NADH + H+ + delta1-Piperideine-2-carboxylate